Transcription factor: HCFC1 (host cell factor C1)
Species: Homo sapiens
Database: TRRUST v2
Content: regulatory links found by sentence-based text mining and checked by hand

Activated targets (1):
- E2F1 (E2F transcription factor 1): PMID 17612494, 19763085

Repressed targets (1):
- E2F4 (E2F transcription factor 4): PMID 17612494

Targets, direction not stated (1):
- MMACHC (metabolism of cobalamin associated C): PMID 24011988
